hASC-1 complex
Homo sapiens, CORUM

Endogenous hASC-1 complex appears to play an essential role in AP-1, SRF, and NF-kappaB transactivation and to mediate the transrepression between nuclear receptors and either AP-1 or NF-kappaB in vivo.

Functions: nucleus; signaling; positive regulation of DNA-templated transcription
Purification: cosedimentation through density gradient
Reference: PMID 12077347

Subunits (4):
- ASCC1 (activating signal cointegrator 1 complex subunit 1): Activating signal cointegrator 1 complex subunit 1
- ASCC2 (activating signal cointegrator 1 complex subunit 2): Activating signal cointegrator 1 complex subunit 2
- ASCC3 (activating signal cointegrator 1 complex subunit 3): Activating signal cointegrator 1 complex subunit 3
- TRIP4 (thyroid hormone receptor interactor 4): Activating signal cointegrator 1
